MNXR115774: cholesterol 7alpha-monooxygenase

Reaction: 7alpha-hydroxycholesterol + an oxidized flavin + H2O = cholesterol + a reduced flavin + O2
Not balanced or not checked.
Compounds:
- 7alpha-hydroxycholesterol (MNXM39189; chebi:17500), C27H46O2, charge 0, SMILES CC(C)CCC[C@@H](C)[C@H]1CC[C@H]2[C@@H]3[C@H](O)C=C4C[C@@H](O)CC[C@]4(C)[C@H]3CC[C@]12C
- an oxidized flavin (MNXM729100; chebi:60531), C12H8N4O2*, charge -1, SMILES [*]N1C2=CC(C)=C(C)C=C2N=C2C(=O)[N-]C(=O)N=C21
- H2O (WATER; mnx:WATER), H2O, charge 0, SMILES [H]O[H]
- cholesterol (MNXM726122; chebi:16113), C27H46O, charge 0, SMILES CC(C)CCC[C@@H](C)[C@H]1CC[C@H]2[C@@H]3CC=C4C[C@@H](O)CC[C@]4(C)[C@H]3CC[C@]12C
- a reduced flavin (MNXM728238; chebi:62787), C12H11N4O2*, charge 0, SMILES [*]N1C2=CC(C)=C(C)C=C2NC2=C1NC(=O)NC2=O
- O2 (MNXM735438; chebi:15379), O2, charge 0, SMILES O=O
EC numbers: 1.14.14.23 (cholesterol 7alpha-monooxygenase)

The same reaction in each source database:
- MetaCyc CHOLESTEROL-7-ALPHA-MONOOXYGENASE-RXN: cholesterol + a reduced [NADPH-hemoprotein reductase] + dioxygen => 7alpha-hydroxycholesterol + an oxidized [NADPH-hemoprotein reductase] + H2O
